Kinetic measurements of one enzymatic reaction
Homo sapiens: pyruvate kinase (EC 2.7.1.40).
  forward direction; pH 7.5, 37 °C; Km(dCDP) 0.00476 ± 0.00142 M, Vmax/Km(dCDP) 0.008667 l g^-1 s^-1, concentration(Phosphoenolpyruvate) 0.005 M, Vmax 4.217e-05 ± 7.5e-06 mol s^-1 g^-1

Reaction: Phosphoenolpyruvate + dCDP <-> Pyruvate + dCTP (SABIO-RK)